# GRASP1-GRIP1 complex

Organism: Homo sapiens
Source: CORUM
Cell line: HEK293 cells
Purification: coimmunoprecipitation
Reference: PMID 10896157

Subunits (2):
- GRIP1 (glutamate receptor interacting protein 1): Glutamate receptor-interacting protein 1
- GRIPAP1 (GRIP1 associated protein 1): GRIP1-associated protein 1

Functions: guanyl-nucleotide exchange factor activity
